Pathway figure: Foxo3 regulation by PI3K-Akt signaling pathway within oocytes in the control of primordial follicle activation
Paper: Foxo3 is a PI3K-Dependent Molecular Switch Controlling the Initiation of Oocyte Growth. George B. John, et al. Dev Biol. ;321(1):197-204. PMC2548299, Fig. 7
Candidate Homo sapiens genes, from OCR of the figure and alias matching: AKT2, SART3, PIK3R4, PTEN, PIK3R5, AKT1, PIK3CA, PIK3CD, AKT3, PIK3CG, FOXO3, PIK3R3, PIK3R6, PIK3CB

Caption: Model of Foxo3 regulation by PI3K-Akt signaling pathway within oocytes in the control of primordial follicle activation. In resting state, absence of a presumptive ligand engaging receptor tyrosine kinase (RTK) complex or other cell surface receptor is associated with diminished Akt signalling in primordial oocytes. Foxo3 is unphosphorylated and thus localized to the nucleus, where Foxo3 acts to suppresses primordial follicle activation. Binding of presumptive ligand activates PI3K (consisting of p85 regulatory and p110 catalytic subunits), which phosphorylates the 3’OH group of PI[4,5]P2 (PIP2) to form PI[3,4,5]P3 (PIP3) at the oocyte membrane. Pten acts as a potent negative regulator of this pathway by dephosphorylating PIP3. Pten inactivation results in accumulation of PIP3 at the oocyte membrane and hyperactivation of Akt, resulting in Foxo3 phosphorylation and nuclear export, thereby triggering primordial follicle activation. In this model, Pten inactivation is functionally equivalent to the binding of presumptative ligand at a cell surface receptor.
